Pathway figure: Pathophysiology of Exercise-Induced Muscle Damage and Its Structural, Functional, Metabolic, and Clinical Consequences
Paper: Pathophysiology of Exercise-Induced Muscle Damage and Its Structural, Functional, Metabolic, and Clinical Consequences. Andraž STOŽER, et al. Physiol Res. 2020 Aug;69(4):565-598. PMC8549894, F2
Possible Homo sapiens genes, matched automatically to the figure's text: TBC1D1, PIKFYVE, RAC1

Caption: Exercise and EIMD effect on GLUT4 channel translocation to sarcolemma. Moderate exercise promotes, whereas EIMD impedes GLUT4 channel translocation to sarcolemma and thus glucose entry into a muscle cell. See how proposed mechanisms of moderate exercise affect both insulin-independent and insulin-dependent GLUT4 channel translocation. EIMD on the other hand is believed to affect mostly the latter pathway leading to decreased insulin sensitivity. Interestingly, some molecules such as ROS, RNS and RAC1 appear in both pathways. The exact molecular and clinical effects of those and many other molecules involved in GLUT4 channel translocation remain to be elucidated.
